Pathway figure: Mutual Shaping of Circadian Body-Wide Synchronization by the Suprachiasmatic Nucleus and Circulating Steroids
Paper: Mutual Shaping of Circadian Body-Wide Synchronization by the Suprachiasmatic Nucleus and Circulating Steroids. Yifan Yao, et al. Front Behav Neurosci. 2022;16:877256. PMC9200072, F1

Caption: Visual summary of processes discussed in this review. The SCN, entrained by the ambient light, drives the daily variation of steroids from gonads and adrenal glands, chiefly but not exclusively through the hypothalamus-pituitary-axis. Within each gland, circadian clocks modulate steroid biosynthesis at several steps in the pathway, and these are unique to each gland. The steroids circulate in the systemic blood supply and reach the SCN where they act on their cognate receptors, thereby fine-tuning the SCN output. At multiple points, ultradian oscillation is necessary for circadian oscillation. These oscillations at different temporal scales are synchronized from one level to the next. Other entraining signals, such as age, ovulatory cycle, food, exercise and stress, may not act on SCN directly, but can modulate hormone synthesis from gonads and adrenals, with the consequence that circulating steroids reach the SCN and modulate its output. Symbols: red waves = ultradian oscillation, black waves = circadian oscillation. The ultradian rhythm of CRH is not included as it is not required for generating ACTH and CORT pulsatility (). The ultradian oscillations are not drawn for SCN, melatonin and ANS as their ultradian rhythms are not covered in the current article.
